Pathway figure: Summary diagram demonstrating the contribution of IGF-1/IGFBP to transcriptional levels of PPARG, VEGF, and HIF-1A under the administration of BV intervention
Paper: The effects of Berberis vulgaris consumption on plasma levels of IGF-1, IGFBPs, PPAR-γ and the expression of angiogenic genes in women with benign breast disease: a randomized controlled clinical trial. Saeed Pirouzpanah, et al. BMC Complement Altern Med. 2019;19:324. PMC6868871, F6
Text mining of the figure suggests these Homo sapiens genes: IGFBP1, IGFBP3, IGF1

Caption: A summary diagram demonstrating the contribution of IGF-1/IGFBP to transcriptional levels of PPAR-γ, VEGF, and HIF-1α under the administration of BV intervention. Insulin-like growth factor-1 (IGF-1) is produced in hepatocytes, other tissues and tumor cells []. IGF-1 binds as a complex with IGF binding proteins (IGFBPs) in circulation to control IGF homeostasis and control IGF-1 signaling in target tissues where cells present transmembrane IGF-1 receptor []. Downstream IGF signaling was depicted in two pathways of phosphatidil-inositol-3-kinase/Akt (PI3K/Akt) and mitogen activating protein kinase/extracellular receptor kinase (MEK/ERK), can both induce angiogenesis [, ]. The activity of mediators in Ras/MAPK pathway can ultimately upregulate the transcription of genes involved in the proliferation of entails angiogenesis []. Consumption of BV juice contains berberine. Berberine led to enhanced plasma levels of IGFBP-1 and subsequently decreased IGF-1/IGFBP-1. Berberine can interact in different parts of PI3K/Akt pathway and MEK/ERK [–], suggesting as the main mechanism could explain down-regulating effects of BV juice on PPAR-γ, VEGF, and HIF-1α. Tested biomarkers were shown with BV colored by red
